SHB (Src homology 2 domain containing adaptor protein B)
Signalling relations curated in SPIKE. Organism: Homo sapiens.

- Interacts with: CRK (IP) [PMID 16713569]; IL2RG [PMID 12200137]; JAK1 [PMID 12200137]; JAK3 [PMID 12200137]; LCP2 [PMID 12084069]; LAT [PMID 10488157]; ZAP70 [PMID 12084069]; VAV1 [PMID 12084069]